Organism: Rattus norvegicus
Source: iPTMnet
Note: the organism is that of the substrates

Substrates (acetylation sites) (1):
- Atf5 (activating transcription factor 5): K29 (UniProt); PMID 21791614

Enzyme: EP300
